7-methylxanthine
Danio rerio, Comparative Toxicogenomics Database, MeSH C064273

Effects on cell and tissue processes:
- [4-bromo-2-(4-chlorophenyl)-5-(trifluoromethyl)-1H-pyrrole-3-carbonitrile affects purine-containing compound metabolic process] which results in decreased abundance of 7-methylxanthine, in Embryo, Nonmammalian (PMID 33027873)
